Organism: Escherichia coli
Category: Metabolite Pathway / Metabolic

Summary
Spermidine metabolism starts with S-adenosyl-L-methionine reacting with a hydrogen ion through a adenosylmethionine decarboxylase resulting in the release of a carbon dioxide and a S-adenosyl 3-(methylthio)propylamine. The later compound in turn reacts with putrescine resulting in the release of a hydrogen ion, a spermidine and a S-methyl-5'-thioadenosine. S-methyl-5'-thioadenosine in turn reacts with a water molecule through a 5-methylthioadenosine nucleosidase resulting in the release of a adenine and a S-methyl-5-thio-D-ribose which in in turn is released into the environment.

Reactions
1. Hydrogen Ion + S-Adenosylmethionine => S-Adenosylmethioninamine + Carbon dioxide; catalysed by adenosylmethionine decarboxylase (speD); EC 4.1.1.50
2. S-Adenosylmethioninamine + Putrescine => 5'-S-methyl-5'-thioadenosine + Hydrogen Ion + Spermidine; catalysed by Spermidine synthase (speE); EC 2.5.1.-
3. 5'-S-methyl-5'-thioadenosine + Water => Adenine + 5-Methylthioribose; catalysed by 5'-methylthioadenosine/S-adenosylhomocysteine nucleosidase (mtn); EC 3.2.2.9
4. Transport: 5-Methylthioribose [Cytosol] => 5-Methylthioribose [Periplasmic Space]

Proteins
S-adenosylmethionine decarboxylase proenzyme (speD, P0A7F6); Spermidine synthase (speE, P09158); 5'-methylthioadenosine/S-adenosylhomocysteine nucleosidase (mtn, P0AF12)

Metabolites
5'-S-methyl-5'-thioadenosine; 5-Methylthioribose; Adenine; Carbon dioxide; Hydrogen Ion; Putrescine; S-Adenosylmethioninamine; S-Adenosylmethionine; Spermidine; Water

References
PMID 4873311, PMID 19542271, PMID 1409623, PMID 2185470, PMID 16428314, PMID 16432742, PMID 3157043, PMID 20051267, PMID 19946895, PMID 16788729, PMID 4203512, PMID 10939241, PMID 3316212, PMID 8202364, PMID 9278503, PMID 2666401, PMID 3526348, PMID 9524204, PMID 8941345, PMID 2157212

Pathway: Spermidine Biosynthesis and Metabolism (SMP0002097, PW002085)